# Gastrulation
Organism: Homo sapiens
Source: UniProt keyword, keyword

Members (11):
APELA, APLN, APLNR, CFC1, CFC1B, CRB2, EOMES, LMBRD1, POGLUT1, RACK1, SUPT20H